A KEGG ortholog group

Reactions catalysed
S-Adenosyl-L-methionine + Bergaptol <=> S-Adenosyl-L-homocysteine + Bergapten (R02882)
S-Adenosyl-L-methionine + 5-Hydroxyxanthotoxin <=> S-Adenosyl-L-homocysteine + Isopimpinellin (R08538)

Pathways
Biosynthesis of various plant secondary metabolites (map00999)
Biosynthesis of secondary metabolites (map01110)

Functional classification
Enzymes > 2. Transferases > 2.1  Transferring one-carbon groups > 2.1.1  Methyltransferases > 2.1.1.69  this ortholog

This ortholog is 5-hydroxyfuranocoumarin 5-O-methyltransferase.
KEGG ortholog K21550
Symbol: BMT
EC: 2.1.1.69

Cross-references
GO: 0030752

References
Hehmann M et al. Furanocoumarin biosynthesis in Ammi majus L. Cloning of bergaptol O-methyltransferase. Eur J Biochem 271:932-40 (2004) doi:10.1111/j.1432-1033.2004.03995.x
